5,6-dihydro-5-fluorouracil:NADP+ 5-oxidoreductase
KEGG reaction R08226

## Equation
5-FU + NADPH + H+ <=> 5,6-Dihydro-5-fluorouracil + NADP+

## Compounds
NADPH (C00005, C21H30N7O17P3)
NADP+ (C00006, C21H29N7O17P3)
H+ (C00080, H)
5-FU (C07649, C4H3FN2O2)
5,6-Dihydro-5-fluorouracil (C16630, C4H5FN2O2)

## Substrate-product pairs
NADPH / NADP+ (RC00001)
5-FU / 5,6-Dihydro-5-fluorouracil (RC02245)

## Pathways
Drug metabolism - other enzymes (map00983)

## Enzymes
dihydropyrimidine dehydrogenase (NADP+) (EC 1.3.1.2)

## Orthologs
dihydropyrimidine dehydrogenase (NADP+) (DPYD, K00207): human DPYD; Arabidopsis PYD1
